Pathway: pyruvate fermentation to lactate
Organism: Moorella thermoacetica (strain ATCC 39073 / JCM 9320)

Class: Fermentation

Sub-pathway: (S)-lactate from pyruvate
Step 1 of 1: L-lactate dehydrogenase, gene ldh (Moth_1826), UniProt Q2RHG3, EC 1.1.1.27
  (S)-lactate + NAD(+) = pyruvate + NADH + H(+) [RHEA:23444]
  Regulation: Allosterically activated by fructose 1,6-bisphosphate (FBP).
  Location: Cytoplasm
  Function: Catalyzes the conversion of lactate to pyruvate.
  Evidence for the pathway: by sequence model
